L-phenylalanine (Homo sapiens): relations recorded in Recon X
Pathway Commons derived these pairs by rule from the database's reactions. Any PMIDs belong to those reactions, and may not test the pair.

L-phenylalanine is produced from 6,7-dihydrobiopterin [PMID 3298976, 4074362]; Apotransferrin [PMID 17466261]; Gly-Phe; L-glutamate(1-); L-tyrosine [PMID 3298976, 4074362]; Prothrombin [PMID 17466261]; apo-[acyl-carrier protein] [PMID 17466261]; keto-phenylpyruvate.
L-phenylalanine is used to produce 2-phenylethanaminium; 4a-hydroxytetrahydrobiopterin [PMID 9450897, 10727395]; 6,7-dihydrobiopterin [PMID 3298976, 4074362]; Apotransferrin [PMID 911815, 10049700, 10574970, 11389679, 11557028, 11564694 and 4 more]; Gly-Phe; L-glutamate(1-); L-tyrosine [PMID 3298976, 4074362, 9450897, 10727395]; Prothrombin [PMID 911815, 10049700, 10574970, 11389679, 11557028, 11564694 and 4 more]; adenosine 5'-monophosphate [PMID 911815, 1874447, 1998498, 2176490, 2785919, 3170595 and 23 more]; apo-[acyl-carrier protein] [PMID 911815, 10049700, 10574970, 11389679, 11557028, 11564694 and 4 more]; keto-phenylpyruvate; thioredoxin dithiol [PMID 1874447, 1998498, 2176490, 2785919, 3170595, 10591208 and 8 more].
L-phenylalanine reacts with 2-oxoglutarate(2-); 5,6,7,8-tetrahydrobiopterin [PMID 3298976, 4074362, 9450897, 10727395]; L-alanine [PMID 911815, 1874447, 1998498, 2176490, 2785919, 3170595 and 23 more]; L-argininium(1+) [PMID 911815, 8602861, 8661012, 10049700, 10395894, 10574970 and 15 more]; L-asparagine [PMID 911815, 1874447, 1998498, 2176490, 2785919, 3170595 and 23 more]; L-aspartate(1-) [PMID 911815, 1874447, 1998498, 2176490, 2785919, 3170595 and 23 more]; L-cysteine [PMID 911815, 1874447, 1998498, 2176490, 2785919, 3170595 and 23 more]; L-glutamate(1-) [PMID 911815, 1874447, 1998498, 2176490, 2785919, 3170595 and 23 more]; L-glutamine [PMID 911815, 1874447, 1998498, 2176490, 2785919, 3170595 and 23 more]; L-histidine [PMID 911815, 1874447, 1998498, 2176490, 2785919, 3170595 and 23 more]; L-isoleucine [PMID 911815, 1874447, 1998498, 2176490, 2785919, 3170595 and 23 more]; L-leucine [PMID 911815, 1800960, 1874447, 1998498, 2176490, 2785919 and 24 more]; L-lysinium(1+) [PMID 911815, 1874447, 1998498, 2176490, 2785919, 3170595 and 23 more]; L-methionine [PMID 911815, 1874447, 1998498, 2176490, 2785919, 3170595 and 23 more]; L-proline [PMID 911815, 1874447, 1998498, 2176490, 2785919, 3170595 and 23 more]; L-serine [PMID 911815, 1874447, 1998498, 2176490, 2785919, 3170595 and 23 more]; L-threonine [PMID 911815, 1874447, 1998498, 2176490, 2785919, 3170595 and 23 more]; L-tryptophan [PMID 911815, 1874447, 1998498, 2176490, 2785919, 3170595 and 23 more]; L-tyrosine [PMID 911815, 1874447, 1998498, 2176490, 2785919, 3170595 and 23 more]; L-valine [PMID 911815, 1874447, 1998498, 2176490, 2785919, 3170595 and 23 more]; apelin-12 [PMID 10969042, 11384769, 11815627]; glycine [PMID 911815, 1874447, 1998498, 2176490, 2785919, 3170595 and 23 more].